ADGRF1: pathway-derived functional interactions
Reactome functional interaction network. Organism: Homo sapiens.

- ADGRF1 is acted on by [expression control] GATA2.